A KEGG ortholog group

Reactions catalysed:
  3'-AMP + H2O <=> Adenosine + Orthophosphate (R01562)
  3'-UMP + H2O <=> Uridine + Orthophosphate (R01877)
  Guanosine 3'-phosphate + H2O <=> Guanosine + Orthophosphate (R02148)
  3'-CMP + H2O <=> Cytidine + Orthophosphate (R02370)
  2',3'-Cyclic AMP + H2O <=> 3'-AMP (R03537)
  2',3'-Cyclic UMP + H2O <=> 3'-UMP (R03538)
  2',3'-Cyclic CMP + H2O <=> 3'-CMP (R03929)
  2',3'-Cyclic GMP + H2O <=> Guanosine 3'-phosphate (R05135)

Pathways:
  Purine metabolism (map00230)
  Pyrimidine metabolism (map00240)
  Metabolic pathways (map01100)

Functional classification:
  Enzymes > 3. Hydrolases > 3.1  Acting on ester bonds > 3.1.3  Phosphoric-monoester hydrolases > 3.1.3.6  3'-nucleotidase
  Enzymes > 3. Hydrolases > 3.1  Acting on ester bonds > 3.1.4  Phosphoric-diester hydrolases > 3.1.4.16  2',3'-cyclic-nucleotide 2'-phosphodiesterase

The ortholog described above: 2',3'-cyclic-nucleotide 2'-phosphodiesterase / 3'-nucleotidase
KEGG ortholog K01119
Symbol: cpdB
EC: 3.1.4.16, 3.1.3.6

Genes in model organisms:
  Escherichia coli K-12 MG1655: cpdB

Cross-references:
  COG: COG0737
  GO: 0008663 0008254

References:
  Liu J et al. Isolation and sequence analysis of the gene (cpdB) encoding periplasmic 2',3'-cyclic phosphodiesterase. J Bacteriol 165:1002-10 (1986) PMID:3005231
